Moricizine
Homo sapiens, Comparative Toxicogenomics Database, MeSH D016293

Moricizine results in increased expression of mRNA:
- CYP2B6, CYP3A4 (PMID 18332078)
